Pyruvophenone
KEGG compound C17268
Also called: 1-Phenyl-1,2-propanedione

Properties
  Formula: C9H8O2
  Exact mass: 148.0524
  Mol weight: 148.16

Reactions
  Benzoate + Pyruvate <=> Pyruvophenone + CO2 (R09088)
  Pyruvophenone <=> Cathinone (R09089, EC 2.6.1.-)

Pathways
  Biosynthesis of various alkaloids (map00996)
  Biosynthesis of alkaloids derived from shikimate pathway (map01063)
  Metabolic pathways (map01100)
  Biosynthesis of secondary metabolites (map01110)

Cross-references
  CAS: 579-07-7
  PubChem: 96023675
  ChEBI: 63552
  J-GLOBAL: J95.015G
